RHEA:34107: hexadecanoyl-CoA + glycine + H(+) = 1-deoxymethyl-3-dehydrosphinganine + CO2 + CoA

Participants:
- hexadecanoyl-CoA [palmitoyl-CoA(4−)]: CHEBI:57379; formula C37H62N7O17P3S, charge -4; SMILES CCCCCCCCCCCCCCCC(=O)SCCNC(=O)CCNC(=O)[C@H](O)C(C)(C)COP(=O)([O-])OP(=O)([O-])OC[C@H]1O[C@@H](n2cnc3c(N)ncnc32)[C@H](O)[C@@H]1OP(=O)([O-])[O-]
- glycine [glycine zwitterion]: CHEBI:57305; formula C2H5NO2, charge 0; SMILES [NH3+]CC(=O)[O-]
- H(+) [hydron]: CHEBI:15378; formula H, charge 1; SMILES [H+]
- 1-deoxymethyl-3-dehydrosphinganine [1-deoxymethyl-3-dehydrosphinganine(1+)]: CHEBI:67177; formula C17H36NO, charge 1; SMILES CCCCCCCCCCCCCCCC(=O)C[NH3+]
- CO2 [carbon dioxide]: CHEBI:16526; formula CO2, charge 0; SMILES O=C=O
- CoA [coenzyme A(4−)]: CHEBI:57287; formula C21H32N7O16P3S, charge -4; SMILES CC(C)(COP(=O)([O-])OP(=O)([O-])OC[C@H]1O[C@@H](n2cnc3c(N)ncnc32)[C@H](O)[C@@H]1OP(=O)([O-])[O-])[C@@H](O)C(=O)NCCC(=O)NCCS
Reaction SMILES (left to right): CCCCCCCCCCCCCCCC(=O)SCCNC(=O)CCNC(=O)[C@H](O)C(C)(C)COP(=O)([O-])OP(=O)([O-])OC[C@H]1O[C@@H](N2C=NC3=C2N=CN=C3N)[C@H](O)[C@@H]1OP(=O)([O-])[O-].[NH3+]CC(=O)[O-].[H+]>>CCCCCCCCCCCCCCCC(=O)C[NH3+].O=C=O.CC(C)(COP(=O)([O-])OP(=O)([O-])OC[C@H]1O[C@@H](N2C=NC3=C2N=CN=C3N)[C@H](O)[C@@H]1OP(=O)([O-])[O-])[C@@H](O)C(=O)NCCC(=O)NCCS
Status: approved, chemically balanced.

Literature: PMID:20097765
